(9Z,12Z)-(11S)-11-Hydroperoxyoctadeca-9,12-dienoate (cpd04541) in ModelSEED biochemistry

formula C18H31O4, charge -1, mass 311.0; SMILES CCCCC/C=C\[C@@H](/C=C\CCCCCCCC(=O)[O-])OO; InChIKey PLWDMWAXENHPLY-PDBSFCERSA-M

Synonyms: (11S)-11-hydroperoxylinoleate anion; (11S)-hydroperoxy-(9Z,12Z)-octadecadienoate; (9Z,12Z)-(11S)-11-Hydroperoxyoctadeca-9,12-dienoic acid; 11-hydroperoxyoctadeca-9,12-dienoic acid

KEGG C07338; MetaCyc CPD-7114; ChEBI 57467

Formed in:
- O2 + Linoleate => (9Z,12Z)-(11S)-11-Hydroperoxyoctadeca-9,12-dienoate (rxn03984, EC 1.13.11.45)
Consumed in:
- (9Z,12Z)-(11S)-11-Hydroperoxyoctadeca-9,12-dienoate <=> 9(S)-HPOD (rxn53113)
- (9Z,12Z)-(11S)-11-Hydroperoxyoctadeca-9,12-dienoate <=> (13R)-hydroperoxy-(9Z,11E)-octadecadienoate (rxn53120)